# Fosbretabulin tromethamine (USAN)
KEGG drug D09619

Properties
Formula: C18H21O8P. C4H11NO3
Exact mass: 517.1713
Mol weight: 517.46

Efficacy
Antineoplastic

Comment
tubulin depolymerizing agent
Combretastatin A-4 derivative
Chemical structure group: DG01415

Cross-references
CAS: 404886-32-4
PubChem: 124490359
LigandBox: D09619
